Chorismate biosynthesis in Cellvibrio japonicus (strain Ueda107) (Pseudomonas fluorescens subsp. cellulosa)

Class: Metabolic intermediate biosynthesis

Sub-pathway: chorismate from D-erythrose 4-phosphate and phosphoenolpyruvate
Step 3 of 7: 3-dehydroquinate dehydratase, gene aroQ (CJA_2739), UniProt B3PBH2, EC 4.2.1.10
  3-dehydroquinate = 3-dehydroshikimate + H2O [RHEA:21096]
  Function: Catalyzes a trans-dehydration via an enolate intermediate.
  Evidence for the pathway: by sequence model
Step 4 of 7: Shikimate dehydrogenase (NADP(+)), gene aroE (CJA_3588), UniProt B3PGZ3, EC 1.1.1.25
  shikimate + NADP(+) = 3-dehydroshikimate + NADPH + H(+) [RHEA:17737]
  Function: Involved in the biosynthesis of the chorismate, which leads to the biosynthesis of aromatic amino acids. Catalyzes the reversible NADPH linked reduction of 3-dehydroshikimate (DHSA) to yield shikimate (SA).
  Evidence for the pathway: by sequence model
Step 6 of 7: 3-phosphoshikimate 1-carboxyvinyltransferase, gene aroA (CJA_0627), UniProt B3PJM0, EC 2.5.1.19
  3-phosphoshikimate + phosphoenolpyruvate => 5-O-(1-carboxyvinyl)-3-phosphoshikimate + phosphate [RHEA:21256]
  Location: Cytoplasm
  Function: Catalyzes the transfer of the enolpyruvyl moiety of phosphoenolpyruvate (PEP) to the 5-hydroxyl of shikimate-3-phosphate (S3P) to produce enolpyruvyl shikimate-3-phosphate and inorganic phosphate.
  Evidence for the pathway: by sequence model
Step 7 of 7: Chorismate synthase, gene aroC (CJA_1949), UniProt B3PHF4, EC 4.2.3.5
  5-O-(1-carboxyvinyl)-3-phosphoshikimate = chorismate + phosphate [RHEA:21020]
  Cofactors: FMNH2
  Function: Catalyzes the anti-1,4-elimination of the C-3 phosphate and the C-6 proR hydrogen from 5-enolpyruvylshikimate-3-phosphate (EPSP) to yield chorismate, which is the branch point compound that serves as the starting substrate for the three terminal pathways of aromatic amino acid biosynthesis. This reaction introduces a second double bond into the aromatic ring system.
  Evidence for the pathway: by sequence model
